Nanomedicine strategies for precise tumor therapy through escaping proteasomal degradation pathways
Organelle-oriented nanomedicines in tumor therapy: Targeting, escaping, or collaborating?. Kexin Tan, et al. Bioact Mater. 2025 Jul;49(NA). PMC11953998, F17

Nanomedicine strategies for precise tumor therapy through escaping proteasomal degradation pathways. (a) Schematic illustration of proteasome escape pathway in precise tumor therapy. (Created with BioRender.com.) (b) Proteasome inhibitor-encapsulated CuS/carbon dots nanocomposites enhanced PTT treatment by stabilizing substrates in the proteasomal degradation pathway [305]. (Reproduced with permission, copyright 2020, ACS Publication.) (c) BCMA-BTZ-NPs inhibited proteasomal degradation, causing toxic protein accumulation, apoptosis, enhanced ICD, and tumor-specific cytotoxicity in resistant cells [311]. (Reproduced with permission, copyright 2023, Nature Portfolio.)

Automatic matches of the figure's words to Homo sapiens gene names (unchecked): CASC3, IFI27, PSMD9, ZNRD2, DCTN6, TMED7, H3P23, CDKN1A, TCEAL1, NSG1, H3P16, TP53, TP63, TP73, HMBS, PSMA1, PSMA2, PSMA3, PSMA4, PSMA5, PSMA6, PSMA7, PSMA8, PSMB1, PSMB10, PSMB2, PSMB3, PSMB4, PSMB5, PSMB6, PSMB7, PSMB8, PSMB9, PSMC1, PSMC2, PSMC3, PSMC4, PSMC5, PSMC6, PSMD1, PSMD10, PSMD11, PSMD12, PSMD13, PSMD14, PSMD2, PSMD3, PSMD4, PSMD5, PSMD6, PSMD7, PSMD8, PSME1, PSME2, PSME3, PSMF1, SEM1, USP5, NOC2L
